MNXR197701: glutathionylspermidine amidase

Reaction: spermidine + glutathione = glutathionylspermidine + H2O
Mass and charge balanced.
EC numbers: 3.5.1.78 (glutathionylspermidine amidase)

The same reaction in each source database:
- MetaCyc GSPAMID-RXN: glutathionylspermidine + H2O <=> glutathione + spermidine
